Bacillus subtilis 168: enzymatic reactions outside pathways, EC 1.11

Source: BsubCyc

Reactions:
- a phenolic donor + hydrogen peroxide <=> 2 phenoxyl radical of a phenolic donor + 2 H2O (EC 1.11.1.7; PEROXID-RXN)
   enzyme: putative peroxidase, encoded by bsaA (BSU21900)
- 2 [protein]-L-cysteine + an organic hydroperoxide <=> a [protein]-disulfide + H2O + an alcohol (EC 1.11.1.15; 1.11.1.15-RXN)
   enzyme: putative bacterioferritin comigratory protein; putative peroxiredoxin, encoded by ygaF (BSU08720)
   enzyme: putative peroxiredoxin, encoded by tpx (BSU29490)
   enzyme: putative peroxiredoxin-related protein, encoded by ymaD (BSU17280)
   enzyme: peroxiredoxin, encoded by ohrA (BSU13140)
- hydrogen peroxide + 2 reduced c-type cytochrome <=> 2 H2O + 2 oxidized c-type cytochrome (EC 1.11.1.5; CYTOCHROME-C-PEROXIDASE-RXN)
   enzyme: alkyl hydroperoxide reductase (small subunit), encoded by ahpC (BSU40090)
